Regulon: mrpR regulon
Species: Bacillus subtilis 168
Database: SubtiWiki
Description: prophage SP beta master repressor
Function: control of lysis/ lysogeny of the SP beta prophage
Locus: BSU_20790

Repressed targets (15):
Operon yosX-yotB-yotC-yotD-yotE-yotF-yotG-yotH-yotI-yotJ-yotK-yotM-sprB
  - yosX (BSU_19970), unknown
  - yotB (BSU_19940), unknown
  - yotC (BSU_19930), unknown
  - yotD (BSU_19920), unknown
  - yotE (BSU_19910), unknown
  - yotF (BSU_19900), unknown
  - yotG (BSU_19890), unknown
  - yotH (BSU_19880), unknown
  - yotI (BSU_19870), unknown
  - yotJ (BSU_19860), unknown
  - yotK (BSU_19850), unknown
  - yotM (BSU_19830), unknown
  - sprB (BSU_19820), recombination directionality factor for the excision of the SP-beta prophage
Operon aimR-aimP
  - aimR (BSU_20860), SP beta arbitrium transcription factor
  - aimP (BSU_20850), arbitrium peptide
